Pathway figure: Schematic diagrams of glucose and ccpA interacting at cellular carbon metabolic flow in S
Paper: CcpA-mediated regulation of cellular energy metabolism in the ruminal bacterium Streptococcus bovis. Yunan Weng, et al. Microbiol Spectr. 2025 Aug;13(8). PMC12323346, F6

Caption: Schematic diagrams of glucose and ccpA interacting at cellular carbon metabolic flow in S. bovis S1. Low glucose limited or downregulated EMP, pyruvate fermentation, PPP, and G synthesis pathway but upregulated gluconeogenesis and the A, C, and T synthesis pathway compared to high glucose. ccpA knockout inhabited EMP, pyruvate fermentation to lactate by the FBP and PPP, and improved pyruvate fermentation to formate by FBP. TCA might not have occurred. CcpA, catabolite control protein A. Key metabolics: 6-Pi-G, 6-phosphoglucose; A, adenine; C, cytosine; DHAP, dihydroxyacetone phosphate; FBP, fructose-1,6-biphosphate; G, guanine; PEP, phosphoenolpyruvate; PGA, 3-phosphoglycerate; PGAL, glyceraldehyde-3-phosphate; T, thymine. Key enzymes: eno,enolase, converts 2-phosphoglycerate to PEP; fba, fructose-bisphosphate aldolase, splits FDP into DHAP and PGAL; GS, glutamine synthetase, catalyzes glutamine synthesis;idh, lactate dehydrogenase, converts pyruvate to lactate; pfl, pyruvate formate-lyase, converts pyruvate to formate, pfk, phosphofructokinase, catalyzes the conversion of 6-Pi-G to FDP; pyk, pyruvate kinase, converts PEP to pyruvate; tpi, triose-phosphate isomerase, interconverts DHAP and PGAL. Key metabolism pathway: PPP, pentose phosphate pathway; TCA, tricarboxylic acid. Metabolism flow: solid arrows indicate metabolic flow; solid arrows with bar indicate metabolic flow; long-dashed arrows represent ellipsis in metabolic flow; short-dashed arrows indicate metabolic flow that does not occur. Metabolism environment: light blue background denotes the low-glucose section, indicating a low-glucose environment with limited or downregulated EMP, pyruvate fermentation, PPP, and G synthesis metabolic activity, upregulated gluconeogenesis, A, C, and T synthesis compared to the high-glucose environment; light pink background denotes the high-glucose section, representing a high-glucose environment with elevated or normal metabolic activity
